Organism: Staphylococcus haemolyticus (strain JCSC1435)

Sub-pathway: (4-hydroxyphenyl)pyruvate from prephenate (NAD(+) route)
Step 1 of 1: Prephenate dehydrogenase, gene tyrA (SH1544), UniProt Q4L672, EC 1.3.1.12
  prephenate + NAD(+) = 3-(4-hydroxyphenyl)pyruvate + CO2 + NADH [RHEA:13869]

Pathway: L-tyrosine biosynthesis (amino-acid biosynthesis) in Staphylococcus haemolyticus (strain JCSC1435).
